Reaction: H2O + L-Phenylalanine + O2 <-> NH3 + H2O2 + Phenylpyruvate (SABIO-RK)
Pathways: Metabolic pathways; Phenylalanine metabolism; Phenylalanine, tyrosine and tryptophan biosynthesis
KEGG Reaction: R00689
MetaNetX Reaction: MNXR140658
Rhea Reaction: 61240
MetaCyc Reaction: RXN-17130

Agkistrodon rhodostoma: L-amino-acid oxidase (EC 1.4.3.2).
  O2 + H2O + L-Phenylalanine => H2O2 + Phenylpyruvate + NH3; rate law Michaelis-Menten; pH 8.5, 25 °C; concentration(unknown compound) 0.002 to 0.007 mg/ml, kcat/Km(L-Phenylalanine) 1.44e+04 M^-1 s^-1, Km(L-Phenylalanine) 5e-05 M, kcat 0.72 s^-1
Bungarus fasciatus: L-amino-acid oxidase (EC 1.4.3.2).
  H2O + L-Phenylalanine + O2 => H2O2 + NH3 + Phenylpyruvate; rate law Michaelis-Menten; pH 8.5, 25 °C; concentration(unknown compound) 0.004 to 0.02 mg/ml, Km(L-Phenylalanine) 0.00013 M, kcat 142.6 s^-1, kcat/Km(L-Phenylalanine) 1.098e+06 M^-1 s^-1
Daboia russelii: L-amino-acid oxidase (EC 1.4.3.2), G8XQX1. Source: Cloning, characterization and mutagenesis of Russell's viper venom L-amino acid oxidase: Insights into its catalytic mechanism (PMID 21802487).
  H2O + L-Phenylalanine + O2 => NH3 + H2O2 + Phenylpyruvate; tissue venom; cofactor FAD; rate law Michaelis-Menten; pH 7.5, 25 °C; concentration(unknown compound) 0.002 mg/ml, concentration(L-Phenylalanine) 3e-08 to 9.79e-05 M, kcat/Km(L-Phenylalanine) 4.13e+04 M^-1 s^-1, Km(L-Phenylalanine) 0.000142 M
Daboia russelii: L-amino-acid oxidase (EC 1.4.3.2), P0DI90. Source: Two L-amino acid oxidase isoenzymes from Russell's viper (Daboia russelli russelli) venom with different mechanisms of inhibition by substrate analogs (PMID 18384385).
  L-Phenylalanine + O2 + H2O => NH3 + Phenylpyruvate + H2O2; tissue venom; inhibited by N-Acetyl-L-tryptophanamide; cofactor FAD; rate law Mixed inhibition; pH 6.8, 25 °C; concentration(unknown compound) 3e-08 M, concentration(L-Phenylalanine) 2e-05 to 0.0001 M, Ki(N-Acetyl-L-tryptophanamide) 0.0007448 ± 6.4e-06 M, Ki(N-Acetyl-L-tryptophanamide) 0.0003788 ± 5.6e-06 M, concentration(N-Acetyl-L-tryptophanamide) 0.000448 to 0.001344 M
  L-Phenylalanine + O2 + H2O => NH3 + H2O2 + Phenylpyruvate; tissue venom; cofactor FAD; rate law Michaelis-Menten; pH 6.8, 25 °C; concentration(unknown compound) 1.5e-08 to 3e-08 M, Km(L-Phenylalanine) 4.93e-05 M, specific enz. activity 0.0001157 ± 2.083e-05 mol s^-1 g^-1, kcat/Km(L-Phenylalanine) 1.517e+05 M^-1 s^-1, concentration(L-Phenylalanine) 1.5e-05 to 0.0001 M
  O2 + L-Phenylalanine + H2O => H2O2 + Phenylpyruvate + NH3; tissue venom; inhibited by N-Acetyltryptophan; cofactor FAD; rate law Mixed inhibition; pH 6.8, 25 °C; concentration(L-Phenylalanine) 2e-05 to 0.0001 M, concentration(unknown compound) 3e-08 M, Ki(N-Acetyltryptophan) 0.0001146 ± 2.7e-06 M, Ki(N-Acetyltryptophan) 0.0002001 ± 3.1e-06 M, concentration(N-Acetyltryptophan) 2.3e-05 to 8.8e-05 M
  L-Phenylalanine + H2O + O2 => NH3 + Phenylpyruvate + H2O2; tissue venom; inhibited by Anthranilate; cofactor FAD; rate law Mixed inhibition; pH 6.8, 25 °C; Ki(Anthranilate) 1.189e-05 ± 5e-07 M, concentration(L-Phenylalanine) 2e-05 to 0.0001 M, Ki(Anthranilate) 2.544e-05 ± 8e-07 M, concentration(unknown compound) 3e-08 M, concentration(Anthranilate) 1e-05 to 2e-05 M
Daboia russelii: L-amino-acid oxidase (EC 1.4.3.2), P86535. Source: Two L-amino acid oxidase isoenzymes from Russell's viper (Daboia russelli russelli) venom with different mechanisms of inhibition by substrate analogs (PMID 18384385).
  L-Phenylalanine + H2O + O2 => Phenylpyruvate + NH3 + H2O2; tissue venom; cofactor FAD; rate law Michaelis-Menten; pH 6.8, 25 °C; kcat/Km(L-Phenylalanine) 1.406e+05 M^-1 s^-1, concentration(L-Phenylalanine) 1.5e-05 to 0.0001 M, specific enz. activity 0.0001493 ± 3.133e-05 mol s^-1 g^-1, Km(L-Phenylalanine) 6.65e-05 M, concentration(unknown compound) 1.5e-08 to 3e-08 M
  L-Phenylalanine + O2 + H2O => NH3 + H2O2 + Phenylpyruvate; tissue venom; inhibited by N-Acetyl-L-tryptophanamide; cofactor FAD; rate law Mixed inhibition; pH 6.8, 25 °C; Ki(N-Acetyl-L-tryptophanamide) 0.0003846 ± 4.6e-06 M, concentration(unknown compound) 3e-08 M, concentration(L-Phenylalanine) 2e-05 to 0.0001 M, concentration(N-Acetyl-L-tryptophanamide) 0.00027 to 0.00054 M, Ki(N-Acetyl-L-tryptophanamide) 0.0005916 ± 8.6e-06 M
  L-Phenylalanine + O2 + H2O => H2O2 + Phenylpyruvate + NH3; tissue venom; inhibited by N-Acetyltryptophan; cofactor FAD; rate law Mixed inhibition; pH 6.8, 25 °C; concentration(L-Phenylalanine) 2e-05 to 0.0001 M, concentration(N-Acetyltryptophan) 1.2e-05 to 0.00012 M, concentration(unknown compound) 3e-08 M, Ki(N-Acetyltryptophan) 0.0001275 ± 2.3e-06 M, Ki(N-Acetyltryptophan) 9.35e-05 ± 1.6e-06 M
Naja kaouthia: L-amino-acid oxidase (EC 1.4.3.2), P0C2D4. Source: Purification and properties of the L-amino acid oxidase from monocellate cobra (Naja naja kaouthia) venom (PMID 1612186).
  L-Phenylalanine + O2 + H2O => H2O2 + Phenylpyruvate + NH3; tissue venom; rate law Michaelis-Menten; pH 8.5, 25 °C; concentration(unknown compound) 0.0024 mg/ml, kcat/Km(L-Phenylalanine) 1.792e+05 M^-1 s^-1, Km(L-Phenylalanine) 6e-05 M, kcat 10.75 s^-1
Naja oxiana: L-amino-acid oxidase (EC 1.4.3.2), P0DI91. Source: L-Amino acid oxidase from Naja naja oxiana venom (PMID 18294891).
  L-Phenylalanine + H2O + O2 => Phenylpyruvate + NH3 + H2O2; tissue venom; cofactor FAD; rate law Michaelis-Menten; pH 8.5; concentration(unknown compound) 0.0016 mg/ml, concentration(L-Phenylalanine) 2e-05 to 0.002 M, kcat 17.18 ± 1.22 s^-1, kcat/Km(L-Phenylalanine) 3.369e+05 M^-1 s^-1, Km(L-Phenylalanine) 5.1e-05 ± 3e-06 M
Ophiophagus hannah: L-amino-acid oxidase (EC 1.4.3.2).
  L-Phenylalanine + O2 + H2O => H2O2 + NH3 + Phenylpyruvate; rate law Michaelis-Menten; pH 8.5, 25 °C; Km(L-Phenylalanine) 0.0001 M, concentration(unknown compound) 0.005 mg/ml, kcat/Km(L-Phenylalanine) 5.411e+05 M^-1 s^-1, kcat 54.1 s^-1
Vipera berus berus: L-amino-acid oxidase (EC 1.4.3.2), P0C2D7. Source: Isolation and characterization of an apoptotic and platelet aggregation inhibiting L-amino acid oxidase from Vipera berus berus (common viper) venom (PMID 16574513).
  H2O + O2 + L-Phenylalanine => Phenylpyruvate + NH3 + H2O2; tissue venom; cofactor FAD; rate law Michaelis-Menten; pH 8.5, 25 °C; concentration(unknown compound) 0.0004 mg/ml, kcat/Km(L-Phenylalanine) 4.912e+05 M^-1 s^-1, kcat 28.5 s^-1, concentration(L-Phenylalanine) 2e-05 to 0.0002 M, Km(L-Phenylalanine) 5.8e-05 M